Organism: Streptomyces lividans

Sub-pathway: 4-aminobenzoate from chorismate
Step 1 of 2: Aminodeoxychorismate synthase component 2, UniProt P27627, EC 2.6.1.85
  chorismate + L-glutamine = 4-amino-4-deoxychorismate + L-glutamate [RHEA:11672]
  Function: Part of a heterodimeric complex that catalyzes the two-step biosynthesis of 4-amino-4-deoxychorismate (ADC), a precursor of p-aminobenzoate (PABA) and tetrahydrofolate. In the first step, a glutamine amidotransferase (PabA) generates ammonia as a substrate that, along with chorismate, is used in the second step, catalyzed by aminodeoxychorismate synthase (PabB) to produce ADC. PabA converts glutamine into glutamate only in the presence of stoichiometric amounts of PabB (By similarity).
Step 1 of 2: Aminodeoxychorismate synthase component 1, gene pabB, UniProt P27630, EC 2.6.1.85
  chorismate + L-glutamine = 4-amino-4-deoxychorismate + L-glutamate [RHEA:11672]
  Cofactors: Mg(2+)

Pathway: tetrahydrofolate biosynthesis (cofactor biosynthesis) in Streptomyces lividans.
